# Kcnk2
Organism: Mus musculus
Protein name: Potassium channel subfamily K member 2

Ligands in cell-cell communication lists:
1. Arachidonic acid: listed by MEBOCOST; metabolite channel